Curated chemical-gene interactions, Comparative Toxicogenomics Database
Organism: Rattus

Interactions in context:
- the compound inhibits the reaction [Thiazolidinediones results in increased expression of UCP2 mRNA] (PMID 12588051)

Compound: U 0126 (MeSH C113580)
